Curated chemical-gene interactions, Comparative Toxicogenomics Database
Organism: Mammalia

Interactions in context:
- AKR7A2 protein results in increased metabolism of the compound (PMID 22001351)

Compound: Aldehydes (MeSH D000447)
